UDP-2-N-[(3R)-3-hydroxytetradecanoyl]-3-O-[(3R)-3-hydroxydodecanoyl]-alpha-D-glucosamine (cpd46203) in ModelSEED biochemistry

formula C41H71N3O20P2, charge -2, mass 987.968; SMILES CCCCCCCCCCC[C@@H](O)CC(=O)N[C@H]1[C@@H](OP(=O)([O-])OP(=O)([O-])OC[C@H]2O[C@@H](n3ccc(=O)[nH]c3=O)[C@H](O)[C@@H]2O)O[C@H](CO)[C@@H](O)[C@@H]1OC(=O)C[C@H](O)CCCCCCCCC; InChIKey KHTVAWANHBKHIY-FIALKAOLSA-L

MetaCyc CPD-25703

Formed in:
- HMA + UDP-3-O-[(3R)-3-hydroxydodecanoyl]-alpha-D-glucosamine <=> ACP + UDP-2-N-[(3R)-3-hydroxytetradecanoyl]-3-O-[(3R)-3-hydroxydodecanoyl]-alpha-D-glucosamine (rxn57964)
Consumed in:
- H2O + UDP-2-N-[(3R)-3-hydroxytetradecanoyl]-3-O-[(3R)-3-hydroxydodecanoyl]-alpha-D-glucosamine => 2 H+ + UMP + lipid X (Vibrio cholerae serogroup O1 El Tor) (rxn58442)
- UDP-2-N-[(3R)-3-hydroxytetradecanoyl]-3-O-[(3R)-3-hydroxydodecanoyl]-alpha-D-glucosamine + lipid X (Vibrio cholerae serogroup O1 El Tor) <=> UDP + H+ + lipid A disaccharide (Vibrio cholerae serogroup O1 El Tor) (rxn60628)